MNXR142726: Dehydrodolichol diphosphate phosphatase (liver)

Reaction: Dehydrodolichol diphosphate, human liver homolog (MNXM148197) + 10 H2O (WATER) = Dehydrodolichol phosphate, human liver homolog (MNXM148198) + 10 phosphate (MNXM9)
Not balanced or not checked.
Compounds:
- Dehydrodolichol diphosphate, human liver homolog (MNXM148197; biggM:dedoldp__L)
- H2O (WATER; mnx:WATER), H2O, charge 0, SMILES [H]O[H]
- Dehydrodolichol phosphate, human liver homolog (MNXM148198; biggM:dedolp__L)
- phosphate (MNXM9; chebi:43474), HO4P, charge -2, SMILES [H]OP(=O)([O-])[O-]

The same reaction in each source database:
- BiGG DEDOLP1_L (Dehydrodolichol diphosphate phosphatase (liver)): H+ + Phosphate + 0.1 Dehydrodolichol phosphate, human liver homolog = H2O H2O + 0.1 Dehydrodolichol diphosphate, human liver homolog
